F10 (Homo sapiens): relations recorded in Comparative Toxicogenomics Database
Pathway Commons computed the links between genes from records about chemicals. Many just mean that two genes share a chemical or a treatment in the cited papers.

F10 changes the state of F2 [PMID 3052293, 14982929, 25325928, 25352938].
F10 has its expression controlled by F7; PPARA [PMID 19710929]; TNF.
F10 is affected by 17alpha-ethynylestradiol [PMID 11720199, 14561536]; 2,3-dimethoxynaphthalene-1,4-dione [PMID 17547211]; 2-palmitoylglycerol [PMID 37199045]; Mercury [PMID 17547211]; N-nitrosodimethylamine [PMID 17547211]; Rosiglitazone [PMID 25572481]; Vitamin E [PMID 19244175]; aflatoxin B1 [PMID 20106945, 27153756, 30157460]; aspalathin [PMID 25325928]; belinostat [PMID 27188386]; benzo[a]pyrene [PMID 22316170, 27901495, 30157460, 32234424]; bis(2-ethylhexyl) phthalate [PMID 31163220]; bisphenol A [PMID 30903817]; chlorogenic acid [PMID 27704645]; copper(II) sulfate [PMID 19549813]; cyclosporin A [PMID 19770486, 20106945, 25562108, 27989131]; dicrotophos [PMID 28302478]; estriol [PMID 614942]; ethylparaben [PMID 37690743]; fondaparinux [PMID 16084352]; gestodene [PMID 11720199]; heparin [PMID 8180327]; iron(2+) sulfate (anhydrous) [PMID 6421970]; iron(III) citrate [PMID 6421970]; isovitexin 8-C-beta-glucoside [PMID 26126169].
F10 is affected by kojic acid [PMID 16595896]; lead(0) [PMID 19921347]; mangiferin [PMID 21732671]; methapyrilene [PMID 30157460]; nickel atom [PMID 25583101]; niclosamide [PMID 36318118]; norethisterone [PMID 14561536]; paracetamol [PMID 29067470]; perfluorononanoic acid [PMID 32588087]; perfluorooctanoic acid [PMID 19162173, 23567314]; pirinixic acid [PMID 19710929]; progesterone [PMID 18497975]; quercetin [PMID 21632981]; rivaroxaban [PMID 16084352, 25325928]; silicon dioxide [PMID 25895662]; sodium arsenite [PMID 29301061, 29361514, 37682722]; sunitinib [PMID 31533062]; valproic acid [PMID 25979313]; varespladib [PMID 33197555].